Curated chemical-gene interactions, Comparative Toxicogenomics Database (part 13 of 31)
Organism: Homo sapiens

- [INS protein co-treated with Dexamethasone co-treated with 1-Methyl-3-isobutylxanthine co-treated with the compound co-treated with bisphenol A] results in decreased expression of HPS1 mRNA (PMID 28628672)
- [INS protein co-treated with Dexamethasone co-treated with 1-Methyl-3-isobutylxanthine co-treated with the compound co-treated with bisphenol A] results in increased expression of HPSE mRNA (PMID 28628672)
- [INS protein co-treated with Dexamethasone co-treated with 1-Methyl-3-isobutylxanthine co-treated with the compound co-treated with bisphenol S] results in increased expression of HSD11B1 mRNA (PMID 28628672)
- [INS protein co-treated with Dexamethasone co-treated with 1-Methyl-3-isobutylxanthine co-treated with the compound] results in increased expression of HSD11B1 mRNA (PMID 28628672)
- [INS protein co-treated with Dexamethasone co-treated with 1-Methyl-3-isobutylxanthine co-treated with the compound co-treated with bisphenol A] results in increased expression of HSD17B6 mRNA (PMID 28628672)
- [INS protein co-treated with Dexamethasone co-treated with 1-Methyl-3-isobutylxanthine co-treated with the compound co-treated with bisphenol A] results in decreased expression of HSP90AA1 mRNA (PMID 28628672)
- [INS protein co-treated with Dexamethasone co-treated with 1-Methyl-3-isobutylxanthine co-treated with the compound co-treated with bisphenol S] results in decreased expression of HSP90AA1 mRNA (PMID 28628672)
- [INS protein co-treated with Dexamethasone co-treated with 1-Methyl-3-isobutylxanthine co-treated with the compound co-treated with bisphenol A] results in decreased expression of HSP90AB1 mRNA (PMID 28628672)
- [INS protein co-treated with Dexamethasone co-treated with 1-Methyl-3-isobutylxanthine co-treated with the compound co-treated with bisphenol F] results in decreased expression of HSP90AB1 mRNA (PMID 28628672)
- [INS protein co-treated with Dexamethasone co-treated with 1-Methyl-3-isobutylxanthine co-treated with the compound co-treated with bisphenol S] results in decreased expression of HSP90AB1 mRNA (PMID 28628672)
- [INS protein co-treated with Dexamethasone co-treated with 1-Methyl-3-isobutylxanthine co-treated with the compound co-treated with bisphenol F] results in decreased expression of HSPA12A mRNA (PMID 28628672)
- [INS protein co-treated with Dexamethasone co-treated with 1-Methyl-3-isobutylxanthine co-treated with the compound co-treated with bisphenol S] results in decreased expression of HSPA12A mRNA (PMID 28628672)
- [INS protein co-treated with Dexamethasone co-treated with 1-Methyl-3-isobutylxanthine co-treated with the compound co-treated with bisphenol A] results in increased expression of HSPA1A mRNA (PMID 28628672)
- [INS protein co-treated with Dexamethasone co-treated with 1-Methyl-3-isobutylxanthine co-treated with the compound co-treated with bisphenol F] results in increased expression of HSPA1A mRNA (PMID 28628672)
- [INS protein co-treated with Dexamethasone co-treated with 1-Methyl-3-isobutylxanthine co-treated with the compound co-treated with bisphenol S] results in increased expression of HSPA1L mRNA (PMID 28628672)
- [INS protein co-treated with Dexamethasone co-treated with 1-Methyl-3-isobutylxanthine co-treated with the compound] results in increased expression of HSPA2 mRNA (PMID 28628672)
- pyrazolanthrone inhibits the reaction [the compound results in increased expression of HSPA5 protein] (PMID 17341418)
- SB 203580 inhibits the reaction [the compound results in increased expression of HSPA5 protein] (PMID 17341418)
- U 0126 inhibits the reaction [the compound results in increased expression of HSPA5 protein] (PMID 17341418)
- [INS protein co-treated with Dexamethasone co-treated with 1-Methyl-3-isobutylxanthine co-treated with the compound co-treated with bisphenol A] results in decreased expression of HSPA9 mRNA (PMID 28628672)
- [INS protein co-treated with Dexamethasone co-treated with 1-Methyl-3-isobutylxanthine co-treated with the compound co-treated with bisphenol S] results in increased expression of HSPB6 mRNA (PMID 28628672)
- [INS protein co-treated with Dexamethasone co-treated with 1-Methyl-3-isobutylxanthine co-treated with the compound] results in decreased expression of HSPB7 mRNA (PMID 28628672)
- [INS protein co-treated with Dexamethasone co-treated with 1-Methyl-3-isobutylxanthine co-treated with the compound co-treated with bisphenol F] results in increased expression of HSPBP1 mRNA (PMID 28628672)
- [INS protein co-treated with Dexamethasone co-treated with 1-Methyl-3-isobutylxanthine co-treated with the compound co-treated with bisphenol F] results in decreased expression of HSPD1 mRNA (PMID 28628672)
- [INS protein co-treated with Dexamethasone co-treated with 1-Methyl-3-isobutylxanthine co-treated with the compound co-treated with bisphenol S] results in decreased expression of HSPD1P5 mRNA (PMID 28628672)
- [INS protein co-treated with Dexamethasone co-treated with 1-Methyl-3-isobutylxanthine co-treated with the compound co-treated with bisphenol A] results in decreased expression of HSPD1P6 mRNA (PMID 28628672)
- [INS protein co-treated with Dexamethasone co-treated with 1-Methyl-3-isobutylxanthine co-treated with the compound co-treated with bisphenol F] results in decreased expression of HSPD1P6 mRNA (PMID 28628672)
- [INS protein co-treated with Dexamethasone co-treated with 1-Methyl-3-isobutylxanthine co-treated with the compound co-treated with bisphenol S] results in decreased expression of HSPD1P6 mRNA (PMID 28628672)
- [INS protein co-treated with Dexamethasone co-treated with 1-Methyl-3-isobutylxanthine co-treated with the compound co-treated with bisphenol F] results in increased expression of HSPE1 mRNA (PMID 28628672)
- [INS protein co-treated with Dexamethasone co-treated with 1-Methyl-3-isobutylxanthine co-treated with the compound co-treated with bisphenol A] results in increased expression of HTATSF1 mRNA (PMID 28628672)
- [INS protein co-treated with Dexamethasone co-treated with 1-Methyl-3-isobutylxanthine co-treated with the compound] results in decreased expression of HTR2B mRNA (PMID 28628672)
- [INS protein co-treated with Dexamethasone co-treated with 1-Methyl-3-isobutylxanthine co-treated with the compound co-treated with bisphenol F] results in decreased expression of HTT mRNA (PMID 28628672)
- [INS protein co-treated with Dexamethasone co-treated with 1-Methyl-3-isobutylxanthine co-treated with the compound co-treated with bisphenol F] results in decreased expression of HUWE1 mRNA (PMID 28628672)
- [INS protein co-treated with Dexamethasone co-treated with 1-Methyl-3-isobutylxanthine co-treated with the compound co-treated with bisphenol S] results in decreased expression of HUWE1 mRNA (PMID 28628672)
- [INS protein co-treated with Dexamethasone co-treated with 1-Methyl-3-isobutylxanthine co-treated with the compound co-treated with bisphenol A] results in decreased expression of HYCC1 mRNA (PMID 28628672)
- [INS protein co-treated with Dexamethasone co-treated with 1-Methyl-3-isobutylxanthine co-treated with the compound co-treated with bisphenol S] results in decreased expression of HYCC2 mRNA (PMID 28628672)
- [INS protein co-treated with Dexamethasone co-treated with 1-Methyl-3-isobutylxanthine co-treated with the compound co-treated with bisphenol F] results in increased expression of HYLS1 mRNA (PMID 28628672)
- [INS protein co-treated with Dexamethasone co-treated with 1-Methyl-3-isobutylxanthine co-treated with the compound co-treated with bisphenol F] affects the expression of HYPK mRNA (PMID 28628672)
- [INS protein co-treated with Dexamethasone co-treated with 1-Methyl-3-isobutylxanthine co-treated with the compound co-treated with bisphenol F] results in decreased expression of IARS2 mRNA (PMID 28628672)
- [INS protein co-treated with Dexamethasone co-treated with 1-Methyl-3-isobutylxanthine co-treated with the compound co-treated with bisphenol F] results in decreased expression of ICA1 mRNA (PMID 28628672)
- [INS protein co-treated with Dexamethasone co-treated with 1-Methyl-3-isobutylxanthine co-treated with the compound] results in decreased expression of ICAM1 mRNA (PMID 28628672)
- [INS protein co-treated with Dexamethasone co-treated with 1-Methyl-3-isobutylxanthine co-treated with the compound co-treated with bisphenol A] results in increased expression of ICOSLG mRNA (PMID 28628672)
- [INS protein co-treated with Dexamethasone co-treated with 1-Methyl-3-isobutylxanthine co-treated with the compound co-treated with bisphenol F] results in increased expression of ID1 mRNA (PMID 28628672)
- [INS protein co-treated with Dexamethasone co-treated with 1-Methyl-3-isobutylxanthine co-treated with the compound co-treated with bisphenol S] results in decreased expression of ID1 mRNA (PMID 28628672)
- [INS protein co-treated with Dexamethasone co-treated with 1-Methyl-3-isobutylxanthine co-treated with the compound co-treated with bisphenol S] results in increased expression of ID2 mRNA (PMID 28628672)
- [INS protein co-treated with Dexamethasone co-treated with 1-Methyl-3-isobutylxanthine co-treated with the compound] results in decreased expression of IER3 mRNA (PMID 28628672)
- [INS protein co-treated with Dexamethasone co-treated with 1-Methyl-3-isobutylxanthine co-treated with the compound] results in decreased expression of IFI27 mRNA (PMID 28628672)
- [INS protein co-treated with Dexamethasone co-treated with 1-Methyl-3-isobutylxanthine co-treated with the compound co-treated with bisphenol F] results in increased expression of IFI30 mRNA (PMID 28628672)
- [INS protein co-treated with Dexamethasone co-treated with 1-Methyl-3-isobutylxanthine co-treated with the compound] results in decreased expression of IFI30 mRNA (PMID 28628672)
- [INS protein co-treated with Dexamethasone co-treated with 1-Methyl-3-isobutylxanthine co-treated with the compound] results in decreased expression of IFIT2 mRNA (PMID 28628672)
- [INS protein co-treated with Dexamethasone co-treated with 1-Methyl-3-isobutylxanthine co-treated with the compound co-treated with bisphenol F] results in increased expression of IFITM1 mRNA (PMID 28628672)
- [INS protein co-treated with Dexamethasone co-treated with 1-Methyl-3-isobutylxanthine co-treated with the compound co-treated with bisphenol S] affects the expression of IFITM1 mRNA (PMID 28628672)
- [INS protein co-treated with Dexamethasone co-treated with 1-Methyl-3-isobutylxanthine co-treated with the compound co-treated with bisphenol A] results in increased expression of IFITM2 mRNA (PMID 28628672)
- [INS protein co-treated with Dexamethasone co-treated with 1-Methyl-3-isobutylxanthine co-treated with the compound co-treated with bisphenol F] results in increased expression of IFITM2 mRNA (PMID 28628672)
- [INS protein co-treated with Dexamethasone co-treated with 1-Methyl-3-isobutylxanthine co-treated with the compound co-treated with bisphenol S] results in increased expression of IFITM2 mRNA (PMID 28628672)
- [INS protein co-treated with Dexamethasone co-treated with 1-Methyl-3-isobutylxanthine co-treated with the compound co-treated with bisphenol A] results in increased expression of IFITM3 mRNA (PMID 28628672)
- [INS protein co-treated with Dexamethasone co-treated with 1-Methyl-3-isobutylxanthine co-treated with the compound co-treated with bisphenol F] results in increased expression of IFITM3 mRNA (PMID 28628672)
- [INS protein co-treated with Dexamethasone co-treated with 1-Methyl-3-isobutylxanthine co-treated with the compound co-treated with bisphenol F] results in increased expression of IFITM4P mRNA (PMID 28628672)
- [INS protein co-treated with Dexamethasone co-treated with 1-Methyl-3-isobutylxanthine co-treated with the compound co-treated with bisphenol S] results in increased expression of IFITM4P mRNA (PMID 28628672)
- the compound inhibits the reaction [[TNF protein co-treated with IFNG protein] results in decreased expression of PPARG mRNA] (PMID 16407166)
- [INS protein co-treated with Dexamethasone co-treated with 1-Methyl-3-isobutylxanthine co-treated with the compound co-treated with bisphenol A] results in increased expression of IFT20 mRNA (PMID 28628672)
- [INS protein co-treated with Dexamethasone co-treated with 1-Methyl-3-isobutylxanthine co-treated with the compound co-treated with bisphenol F] results in decreased expression of IFT46 mRNA (PMID 28628672)
- [INS protein co-treated with Dexamethasone co-treated with 1-Methyl-3-isobutylxanthine co-treated with the compound co-treated with bisphenol A] results in increased expression of IFT70B mRNA (PMID 28628672)
- [INS protein co-treated with Dexamethasone co-treated with 1-Methyl-3-isobutylxanthine co-treated with the compound co-treated with bisphenol A] results in increased expression of IFT74 mRNA (PMID 28628672)
- [INS protein co-treated with Dexamethasone co-treated with 1-Methyl-3-isobutylxanthine co-treated with the compound co-treated with bisphenol F] results in increased expression of IFT74 mRNA (PMID 28628672)
- [INS protein co-treated with Dexamethasone co-treated with 1-Methyl-3-isobutylxanthine co-treated with the compound] results in increased expression of IGF1 mRNA (PMID 28628672)
- [INS protein co-treated with Dexamethasone co-treated with 1-Methyl-3-isobutylxanthine co-treated with the compound co-treated with bisphenol A] results in increased expression of IGF2 mRNA (PMID 28628672)
- [INS protein co-treated with Dexamethasone co-treated with 1-Methyl-3-isobutylxanthine co-treated with the compound co-treated with bisphenol S] results in decreased expression of IGF2 mRNA (PMID 28628672)
- [INS protein co-treated with Dexamethasone co-treated with 1-Methyl-3-isobutylxanthine co-treated with the compound] results in increased expression of IGF2 mRNA (PMID 28628672)
- [INS protein co-treated with Dexamethasone co-treated with 1-Methyl-3-isobutylxanthine co-treated with the compound co-treated with bisphenol F] results in decreased expression of IGF2BP1 mRNA (PMID 28628672)
- [INS protein co-treated with Dexamethasone co-treated with 1-Methyl-3-isobutylxanthine co-treated with the compound co-treated with bisphenol S] results in decreased expression of IGF2BP1 mRNA (PMID 28628672)
- [INS protein co-treated with Dexamethasone co-treated with 1-Methyl-3-isobutylxanthine co-treated with the compound co-treated with bisphenol A] results in decreased expression of IGF2BP3 mRNA (PMID 28628672)
- [INS protein co-treated with Dexamethasone co-treated with 1-Methyl-3-isobutylxanthine co-treated with the compound co-treated with bisphenol F] results in decreased expression of IGF2BP3 mRNA (PMID 28628672)
- [INS protein co-treated with Dexamethasone co-treated with 1-Methyl-3-isobutylxanthine co-treated with the compound co-treated with bisphenol S] results in decreased expression of IGF2BP3 mRNA (PMID 28628672)
- [INS protein co-treated with Dexamethasone co-treated with 1-Methyl-3-isobutylxanthine co-treated with the compound] results in increased expression of IGFBP2 mRNA (PMID 28628672)
- [INS protein co-treated with Dexamethasone co-treated with 1-Methyl-3-isobutylxanthine co-treated with the compound] results in decreased expression of IGFBP3 mRNA (PMID 28628672)
- [INS protein co-treated with Dexamethasone co-treated with 1-Methyl-3-isobutylxanthine co-treated with the compound] results in increased expression of IGFBP5 mRNA (PMID 28628672)
- [INS protein co-treated with Dexamethasone co-treated with 1-Methyl-3-isobutylxanthine co-treated with the compound] results in decreased expression of IGFBP6 mRNA (PMID 28628672)
- [INS protein co-treated with Dexamethasone co-treated with 1-Methyl-3-isobutylxanthine co-treated with the compound co-treated with bisphenol A] results in decreased expression of IGIP mRNA (PMID 28628672)
- [INS protein co-treated with Dexamethasone co-treated with 1-Methyl-3-isobutylxanthine co-treated with the compound co-treated with bisphenol F] results in decreased expression of IGIP mRNA (PMID 28628672)
- [INS protein co-treated with Dexamethasone co-treated with 1-Methyl-3-isobutylxanthine co-treated with the compound co-treated with bisphenol S] results in decreased expression of IGIP mRNA (PMID 28628672)
- [INS protein co-treated with Dexamethasone co-treated with 1-Methyl-3-isobutylxanthine co-treated with the compound co-treated with bisphenol A] results in decreased expression of IGLL3P mRNA (PMID 28628672)
- [INS protein co-treated with Dexamethasone co-treated with 1-Methyl-3-isobutylxanthine co-treated with the compound co-treated with bisphenol F] results in decreased expression of IGLL3P mRNA (PMID 28628672)
- [INS protein co-treated with Dexamethasone co-treated with 1-Methyl-3-isobutylxanthine co-treated with the compound co-treated with bisphenol S] results in decreased expression of IGLL3P mRNA (PMID 28628672)
- [INS protein co-treated with Dexamethasone co-treated with 1-Methyl-3-isobutylxanthine co-treated with the compound co-treated with bisphenol A] results in increased expression of IGSF10 mRNA (PMID 28628672)
- [INS protein co-treated with Dexamethasone co-treated with 1-Methyl-3-isobutylxanthine co-treated with the compound co-treated with bisphenol A] results in increased expression of IK mRNA (PMID 28628672)
- [INS protein co-treated with Dexamethasone co-treated with 1-Methyl-3-isobutylxanthine co-treated with the compound co-treated with bisphenol F] results in increased expression of IK mRNA (PMID 28628672)
- the compound inhibits the reaction [interferon alfa-n1 results in increased secretion of IL10 protein] (PMID 15135802)
- [INS protein co-treated with Dexamethasone co-treated with 1-Methyl-3-isobutylxanthine co-treated with the compound co-treated with bisphenol A] results in increased expression of IL10RB mRNA (PMID 28628672)
- [INS protein co-treated with Dexamethasone co-treated with 1-Methyl-3-isobutylxanthine co-treated with the compound co-treated with bisphenol A] results in increased expression of IL11RA mRNA (PMID 28628672)
- [INS protein co-treated with Dexamethasone co-treated with 1-Methyl-3-isobutylxanthine co-treated with the compound co-treated with bisphenol A] results in decreased expression of IL13RA2 mRNA (PMID 28628672)
- [INS protein co-treated with Dexamethasone co-treated with 1-Methyl-3-isobutylxanthine co-treated with the compound] results in decreased expression of IL13RA2 mRNA (PMID 28628672)
- [INS protein co-treated with Dexamethasone co-treated with 1-Methyl-3-isobutylxanthine co-treated with the compound co-treated with bisphenol A] results in increased expression of IL17RC mRNA (PMID 28628672)
- the compound inhibits the reaction [IL1B protein results in increased abundance of Dinoprostone] (PMID 12512699, 12517972)
- the compound inhibits the reaction [IL1B protein results in increased activity of PTGS2 protein] (PMID 12517972, 15705740)
- the compound inhibits the reaction [IL1B results in increased chemical synthesis of 8-epi-prostaglandin F2alpha] (PMID 16529823)
- the compound inhibits the reaction [IL1B results in increased chemical synthesis of Dinoprostone] (PMID 16529823)
- the compound inhibits the reaction [[Lipopolysaccharides co-treated with IL1B protein co-treated with TNF protein] results in increased abundance of Dinoprostone] (PMID 12743569)
- the compound inhibits the reaction [[Lipopolysaccharides co-treated with IL1B protein co-treated with TNF protein] results in increased abundance of Prostaglandin D2] (PMID 12743569)
- the compound promotes the reaction [IL1B protein results in increased expression of PTGS2 mRNA] (PMID 12517972)
- the compound promotes the reaction [Lipopolysaccharides results in increased secretion of IL1B protein] (PMID 10772282)
- the compound results in increased expression of [IL1B protein results in increased expression of PTGS2 protein] (PMID 12517972)
- [INS protein co-treated with Dexamethasone co-treated with 1-Methyl-3-isobutylxanthine co-treated with the compound co-treated with bisphenol S] results in increased expression of IL1B mRNA (PMID 28628672)
- [INS protein co-treated with Dexamethasone co-treated with 1-Methyl-3-isobutylxanthine co-treated with the compound co-treated with bisphenol F] results in increased expression of IL1R1 mRNA (PMID 28628672)
- [INS protein co-treated with Dexamethasone co-treated with 1-Methyl-3-isobutylxanthine co-treated with the compound co-treated with bisphenol F] results in increased expression of IL1RAP mRNA (PMID 28628672)
- [INS protein co-treated with Dexamethasone co-treated with 1-Methyl-3-isobutylxanthine co-treated with the compound co-treated with bisphenol S] results in increased expression of IL1RAP mRNA (PMID 28628672)
- [INS protein co-treated with Dexamethasone co-treated with 1-Methyl-3-isobutylxanthine co-treated with the compound] results in increased expression of IL1RL1 mRNA (PMID 28628672)
- IL1RN protein inhibits the reaction [Dinoprostone inhibits the reaction [the compound results in decreased expression of IL6 protein]] (PMID 8520508)
- the compound promotes the reaction [interferon alfa-n1 results in increased secretion of IL2 protein] (PMID 15135802)
- the compound inhibits the reaction [interferon alfa-n1 results in increased secretion of IL4 protein] (PMID 15135802)
- Dinoprostone inhibits the reaction [the compound results in decreased expression of IL6 protein] (PMID 8520508)
- the compound inhibits the reaction [Mustard Gas results in increased secretion of IL6 protein] (PMID 31048000)
- the compound promotes the reaction [Lipopolysaccharides results in increased secretion of IL6 protein] (PMID 15379866)
- [INS protein co-treated with Dexamethasone co-treated with 1-Methyl-3-isobutylxanthine co-treated with the compound] results in decreased expression of IL6 mRNA (PMID 28628672)
- [INS protein co-treated with Dexamethasone co-treated with 1-Methyl-3-isobutylxanthine co-treated with the compound co-treated with bisphenol A] results in decreased expression of ILDR1 mRNA (PMID 28628672)
- [INS protein co-treated with Dexamethasone co-treated with 1-Methyl-3-isobutylxanthine co-treated with the compound co-treated with bisphenol S] results in decreased expression of ILDR1 mRNA (PMID 28628672)
- [INS protein co-treated with Dexamethasone co-treated with 1-Methyl-3-isobutylxanthine co-treated with the compound co-treated with bisphenol F] results in decreased expression of ILF3 mRNA (PMID 28628672)
- [INS protein co-treated with Dexamethasone co-treated with 1-Methyl-3-isobutylxanthine co-treated with the compound co-treated with bisphenol S] results in decreased expression of ILF3 mRNA (PMID 28628672)
- [INS protein co-treated with Dexamethasone co-treated with 1-Methyl-3-isobutylxanthine co-treated with the compound co-treated with bisphenol F] results in increased expression of ILK mRNA (PMID 28628672)
- [INS protein co-treated with Dexamethasone co-treated with 1-Methyl-3-isobutylxanthine co-treated with the compound co-treated with bisphenol F] results in decreased expression of IMMT mRNA (PMID 28628672)
- [INS protein co-treated with Dexamethasone co-treated with 1-Methyl-3-isobutylxanthine co-treated with the compound co-treated with bisphenol S] results in decreased expression of IMPDH1 mRNA (PMID 28628672)
- [INS protein co-treated with Dexamethasone co-treated with 1-Methyl-3-isobutylxanthine co-treated with the compound co-treated with bisphenol F] results in increased expression of INA mRNA (PMID 28628672)
- [INS protein co-treated with Dexamethasone co-treated with 1-Methyl-3-isobutylxanthine co-treated with the compound co-treated with bisphenol A] results in decreased expression of INF2 mRNA (PMID 28628672)
- [INS protein co-treated with Dexamethasone co-treated with 1-Methyl-3-isobutylxanthine co-treated with the compound co-treated with bisphenol F] results in decreased expression of INF2 mRNA (PMID 28628672)
- [INS protein co-treated with Dexamethasone co-treated with 1-Methyl-3-isobutylxanthine co-treated with the compound co-treated with bisphenol F] results in increased expression of INF2 mRNA (PMID 28628672)
- [INS protein co-treated with Dexamethasone co-treated with 1-Methyl-3-isobutylxanthine co-treated with the compound co-treated with bisphenol S] results in decreased expression of INF2 mRNA (PMID 28628672)
- [INS protein co-treated with Dexamethasone co-treated with 1-Methyl-3-isobutylxanthine co-treated with the compound co-treated with bisphenol A] results in increased expression of ING2 mRNA (PMID 28628672)
- [INS protein co-treated with Dexamethasone co-treated with 1-Methyl-3-isobutylxanthine co-treated with the compound co-treated with bisphenol A] results in decreased expression of ING5 mRNA (PMID 28628672)
- [INS protein co-treated with Dexamethasone co-treated with 1-Methyl-3-isobutylxanthine co-treated with the compound co-treated with bisphenol S] results in decreased expression of ING5 mRNA (PMID 28628672)
- [INS protein co-treated with Dexamethasone co-treated with 1-Methyl-3-isobutylxanthine co-treated with the compound] results in decreased expression of INHBA mRNA (PMID 28628672)
- [INS protein co-treated with Dexamethasone co-treated with 1-Methyl-3-isobutylxanthine co-treated with the compound co-treated with bisphenol A] results in increased expression of INHBB mRNA (PMID 28628672)
- [INS protein co-treated with Dexamethasone co-treated with 1-Methyl-3-isobutylxanthine co-treated with the compound co-treated with bisphenol F] results in increased expression of INHBB mRNA (PMID 28628672)
- [INS protein co-treated with Dexamethasone co-treated with 1-Methyl-3-isobutylxanthine co-treated with the compound co-treated with bisphenol S] results in increased expression of INHBB mRNA (PMID 28628672)
- [INS protein co-treated with Dexamethasone co-treated with 1-Methyl-3-isobutylxanthine co-treated with the compound] results in increased expression of INHBB mRNA (PMID 28628672)
- [INS protein co-treated with Dexamethasone co-treated with 1-Methyl-3-isobutylxanthine co-treated with the compound co-treated with bisphenol A] results in decreased expression of INHBC mRNA (PMID 28628672)
- [INS protein co-treated with Dexamethasone co-treated with 1-Methyl-3-isobutylxanthine co-treated with the compound co-treated with bisphenol F] results in decreased expression of INO80 mRNA (PMID 28628672)
- [INS protein co-treated with Dexamethasone co-treated with 1-Methyl-3-isobutylxanthine co-treated with the compound co-treated with bisphenol A] results in increased expression of INO80C mRNA (PMID 28628672)
- [INS protein co-treated with Dexamethasone co-treated with 1-Methyl-3-isobutylxanthine co-treated with the compound co-treated with bisphenol F] results in decreased expression of INPPL1 mRNA (PMID 28628672)
- Bismuth affects the susceptibility to [INS protein co-treated with Dexamethasone co-treated with the compound co-treated with 1-Methyl-3-isobutylxanthine] (PMID 34560244)
- [Bismuth affects the susceptibility to [INS protein co-treated with Dexamethasone co-treated with the compound co-treated with 1-Methyl-3-isobutylxanthine]] which results in decreased expression of PPARG mRNA (PMID 34560244)
- [the compound co-treated with Dexamethasone co-treated with INS protein] results in increased expression of PPARG mRNA (PMID 20206132)
- [the compound co-treated with Dexamethasone co-treated with INS protein] results in increased expression of PPARG protein (PMID 20206132)
- [INS protein co-treated with Dexamethasone co-treated with 1-Methyl-3-isobutylxanthine co-treated with the compound co-treated with bisphenol A] affects the expression of LMAN2 mRNA (PMID 28628672)
- [INS protein co-treated with Dexamethasone co-treated with 1-Methyl-3-isobutylxanthine co-treated with the compound co-treated with bisphenol A] affects the expression of ZBTB16 mRNA (PMID 28628672)
- [INS protein co-treated with Dexamethasone co-treated with 1-Methyl-3-isobutylxanthine co-treated with the compound co-treated with bisphenol A] affects the expression of ZMYM6 mRNA (PMID 28628672)
- [INS protein co-treated with Dexamethasone co-treated with 1-Methyl-3-isobutylxanthine co-treated with the compound co-treated with bisphenol A] results in decreased expression of INVS mRNA (PMID 28628672)
- [INS protein co-treated with Dexamethasone co-treated with 1-Methyl-3-isobutylxanthine co-treated with the compound co-treated with bisphenol A] results in decreased expression of ITGA3 mRNA (PMID 28628672)
- [INS protein co-treated with Dexamethasone co-treated with 1-Methyl-3-isobutylxanthine co-treated with the compound co-treated with bisphenol A] results in decreased expression of ITGA5 mRNA (PMID 28628672)
- [INS protein co-treated with Dexamethasone co-treated with 1-Methyl-3-isobutylxanthine co-treated with the compound co-treated with bisphenol A] results in decreased expression of ITPRIP mRNA (PMID 28628672)
- [INS protein co-treated with Dexamethasone co-treated with 1-Methyl-3-isobutylxanthine co-treated with the compound co-treated with bisphenol A] results in decreased expression of JMJD7-PLA2G4B mRNA (PMID 28628672)
- [INS protein co-treated with Dexamethasone co-treated with 1-Methyl-3-isobutylxanthine co-treated with the compound co-treated with bisphenol A] results in decreased expression of JUP mRNA (PMID 28628672)
- [INS protein co-treated with Dexamethasone co-treated with 1-Methyl-3-isobutylxanthine co-treated with the compound co-treated with bisphenol A] results in decreased expression of KIF2C mRNA (PMID 28628672)
- [INS protein co-treated with Dexamethasone co-treated with 1-Methyl-3-isobutylxanthine co-treated with the compound co-treated with bisphenol A] results in decreased expression of KIF4A mRNA (PMID 28628672)
- [INS protein co-treated with Dexamethasone co-treated with 1-Methyl-3-isobutylxanthine co-treated with the compound co-treated with bisphenol A] results in decreased expression of KITLG mRNA (PMID 28628672)

Compound: Indomethacin (MeSH D007213)
